MNXR167193: reaction in the MetaNetX namespace

Reaction: (17Z)-hexacosenoyl-CoA + sphinganine = H(+) + N-[(17Z)-hexacosenoyl]dihydrosphingosine + CoA
Mass and charge balanced.
Compounds:
- (17Z)-hexacosenoyl-CoA (MNXM1101945; chebi:74134), C47H80N7O17P3S, charge -4, SMILES CCCCCCCC/C=C\CCCCCCCCCCCCCCCC(=O)SCCNC(=O)CCNC(=O)[C@H](O)C(C)(C)COP(=O)([O-])OP(=O)([O-])OC[C@H]1O[C@@H](N2C=NC3=C2N=CN=C3N)[C@H](O)[C@@H]1OP(=O)([O-])[O-]
- sphinganine (MNXM733692; chebi:57817), C18H40NO2, charge 1, SMILES CCCCCCCCCCCCCCC[C@@H](O)[C@@H]([NH3+])CO
- H(+) (MNXM1; mnx:PROTON), H, charge 1, SMILES [H+]
- N-[(17Z)-hexacosenoyl]dihydrosphingosine (MNXM46093; chebi:74132), C44H87NO3, charge 0, SMILES CCCCCCCC/C=C\CCCCCCCCCCCCCCCC(=O)N[C@@H](CO)[C@H](O)CCCCCCCCCCCCCCC
- CoA (MNXM727276; chebi:57287), C21H32N7O16P3S, charge -4, SMILES CC(C)(COP(=O)([O-])OP(=O)([O-])OC[C@H]1O[C@@H](N2C=NC3=C2N=CN=C3N)[C@H](O)[C@@H]1OP(=O)([O-])[O-])[C@@H](O)C(=O)NCCC(=O)NCCS

The same reaction in each source database:
- Rhea 36671: (17Z)-hexacosenoyl-CoA + sphinganine = N-[(17Z)-hexacosenoyl]dihydrosphingosine + CoA + H(+)
